Reaction: Morphinone <-> Oripavine (SABIO-RK)
Pathways: Biosynthesis of secondary metabolites; Isoquinoline alkaloid biosynthesis; Metabolic pathways
KEGG Reaction: R03698